SynGO synapse annotation of Rpl7
GO-CAM causal activity model. Organism: Mus musculus.
Rationale: 18/5/2018 Pim rule: NAS_CPLX_1 rationale: Ribosomes are present in the axonal compartment (Fig.1, RL22 used as marker protein using the RiboTag mouse line; electron and fluorescence microscopy) and protein translation is shown to occur in this compartment (PMID:27321671). RL7 is a generally accepted constituent of the ribosome. No functions of RL7 are known independent from the ribosomal complex. Inference to term "ribosome (GO:0005840)" part_of "presynapse (GO:0098793)" is trivial. C_ref CC: SynGO ID #1681 ("presynaptic ribosome") P_inf CC: SynGO ID #628 P_inf CC additional: - Bayes et al.(2012), PMID:23071613, TableS1, prep:psd - Takamori et al.(2006), PMID:17110340, TableS1, prep:sv - Collins et al.(2006), PMID:16635246, consensus, prep:psd - Distler et al.(2014), PMID:25211037, Table S1, prep:synapse - Pocklington et al.(2006), PMID:16738568, Table S1, prep:masc-complex Complex membership: RL7 protein is a fixed member of the 60S ribosomal subunit complex. - Shown in crystal structure (PMID:28138070, see Fig.1, name: ul30) - GO annotations to "structural constituent of ribosome (GO:0003735)" (ISO and IEA). Experimental description: Briefly adult mouse brains (2-16 months, 20 animals, 10 g wet weight) were homogenized ... p. 915

Annotated activities:
1. activity of Rpl7 [PMID 16452087]
   occurs in: ribosome (part of presynapse) [PMID 16452087]

Gene products: Rpl7